CD74: innate immunity interactions
Curated in InnateDB. Organism: Homo sapiens.

- APP interacts with CD74 (physical association). protein array, PMID 21832049
- CIITA interacts with CD74 (physical association; CD74 dna). chromatin immunoprecipitation assays, lymphocyte, Burkitt lymphoma cell line, PMID 18437201
- IRF8 interacts with CD74 (physical association; CD74 dna). chromatin immunoprecipitation assay, B cell, Burkitt lymphoma cell line, PMID 22096565